Class: enzyme

Ligands:
DM-CHX (inhibitor, selective; pKi 7.1; human; PMID 16547004)
GPI-1046 (inhibitor; pKi 7.3; human; PMID 16547004)

Target: FKBP prolyl isomerase 8
Family: Peptidyl-prolyl cis/trans isomerases
Genes: human FKBP8; mouse Fkbp8; rat Fkbp8